Organism: Frankia alni (strain DSM 45986 / CECT 9034 / ACN14a)

Sub-pathway: L-tryptophan from chorismate
Step 2 of 5: Anthranilate phosphoribosyltransferase, gene trpD (FRAAL5120), UniProt Q0RFI3, EC 2.4.2.18
  N-(5-phospho-beta-D-ribosyl)anthranilate + diphosphate = 5-phospho-alpha-D-ribose 1-diphosphate + anthranilate [RHEA:11768]
  Cofactors: Mg(2+)
  Function: Catalyzes the transfer of the phosphoribosyl group of 5-phosphorylribose-1-pyrophosphate (PRPP) to anthranilate to yield N-(5'-phosphoribosyl)-anthranilate (PRA).
  Evidence for the pathway: by sequence model
Step 4 of 5: Indole-3-glycerol phosphate synthase, gene trpC (FRAAL4969), UniProt Q0RFX9, EC 4.1.1.48
  1-(2-carboxyphenylamino)-1-deoxy-D-ribulose 5-phosphate + H(+) = (1S,2R)-1-C-(indol-3-yl)glycerol 3-phosphate + CO2 + H2O [RHEA:23476]
  Evidence for the pathway: by sequence model

Pathway: L-tryptophan biosynthesis (amino-acid biosynthesis) in Frankia alni (strain DSM 45986 / CECT 9034 / ACN14a).
